Regulon: Glycine regulon
Species: Desulfovibrio desulfuricans G20
Database: RegPrecise 3
Biological process: Glycine metabolism
Effector: Glycine
Regulator family: RF00504
Regulog: Glycine - Desulfovibrionales
Regulator type: RNA regulatory element
Size: 1 genes in 1 operons
Method: comparative genomics reconstruction; positions are relative to the first gene's start codon

Regulated operons:
- glyP. Element: TGACGACAGCAGGAG... at -341 (score 52.8); GACGAGCCTCTGGAG... at -252 (score 67.4). Genes: glyP (Dde_2852): Sodium/glycine symporter GlyP.
